Menaquinone biosynthesis in Lactococcus lactis subsp. cremoris (strain MG1363)

Class: Quinol/quinone metabolism

Member: 2-succinyl-5-enolpyruvyl-6-hydroxy-3-cyclohexene-1-carboxylate synthase, gene menD (llmg_1829), UniProt A2RM73, EC 2.2.1.9
  isochorismate + 2-oxoglutarate + H(+) = 5-enolpyruvoyl-6-hydroxy-2-succinyl-cyclohex-3-ene-1-carboxylate + CO2 [RHEA:25593]
  Cofactors: Mg(2+), Mn(2+), thiamine diphosphate
  Function: Catalyzes the thiamine diphosphate-dependent decarboxylation of 2-oxoglutarate and the subsequent addition of the resulting succinic semialdehyde-thiamine pyrophosphate anion to isochorismate to yield 2-succinyl-5-enolpyruvyl-6-hydroxy-3-cyclohexene-1-carboxylate (SEPHCHC).
  Evidence for the pathway: by sequence model
